# Parkin-mediated ubiquitination
KEGG network element N01023, Homo sapiens
Type: Reference

Definition
UBCH7/8 == PRKN -| CDCREL1

Steps
Step 1: UBCH7/8 (UBE2L3, UBE2L6) forms a complex with PRKN.
Step 2: PRKN inhibits CDCREL1 (SEPTIN5).

Genes
UBE2L3; ubiquitin conjugating enzyme E2 L3 (GeneID 7332)
UBE2L6; ubiquitin conjugating enzyme E2 L6 (GeneID 9246)
PRKN; parkin RBR E3 ubiquitin protein ligase (GeneID 5071)
SEPTIN5; septin 5 (GeneID 5413)

Network maps
Parkinson disease (nt06463)
Pathways of neurodegeneration (nt06466)

Pathways
Ubiquitin mediated proteolysis (hsa04120)

References
Hattori N and Mizuno Y. Twenty years since the discovery of the parkin gene. J Neural Transm (Vienna) 124:1037-1054 (2017) doi:10.1007/s00702-017-1742-7
Dev KK et al. Part I: parkin-associated proteins and Parkinson's disease. Neuropharmacology 45:1-13 (2003) doi:10.1016/s0028-3908(02)00337-4
